NOSIP
Organism: Homo sapiens
Identifier: Q9Y314
Protein name: Nitric oxide synthase-interacting protein

Regulation collected from pathway and interaction resources:
ATM (Serine-protein kinase ATM) acts on NOSIP [SPIKE; PMID 17525332]
Signalling regulators without a cited paper, each acts on NOSIP: CDK2 [HPRD, PhosphoSite, iPTMnet, phosphoELM]
FOXP3 (Forkhead box protein P3) regulates transcription of NOSIP [HTRIdb; PMID 20554955]
Phosphorylation at Ser166 by CDK2 [PhosphoSite]
Phosphorylation at Thr168 by CDK2 [HPRD, PhosphoSite, phosphoELM]
Binding partners, no direction known: NOS3 [HPRD, Lit-BM-17; PMID 11149895, 16135813]

Intercellular roles and location: intracellular